Postulated differences in the CXCR4-LASP1-AKT1 signaling between breast cancer and CML
Phosphorylation-Dependent Differences in CXCR4-LASP1-AKT1 Interaction between Breast Cancer and Chronic Myeloid Leukemia. Elke Butt, et al. Cells. 2020 Feb;9(2):444. PMC7072741, F10

Postulated differences in the CXCR4-LASP1-AKT1 signaling between breast cancer and CML. In solid breast cancer (left panel), PKA is over-expressed and active, leading to phosphorylation of LASP1 at S146 and binding of the protein to CXCR4. In addition, LASP1 binds to AKT1 and, as a scaffolding protein, allows correct binding of AKT1 to the membrane (and potentially the mTORC2 complex) for efficient S473 phosphorylation. A quantity of AKT1-pLASP1-S146 is present perinuclear. Low levels of AKT1 and LASP1 are also detected in the nucleus to favor transcriptional activity. Stimulation of CXCR4 by CXCL12 leads to activation of downstream phosphotyrosine kinases (PTKs) and increases LASP1-Y171 phosphorylation. Simultaneously, released Gαi inhibits the PKA pathway and LASP1 becomes dephosphorylated at S146, detaches from the receptor tail, and renders CXCR4 more sensitive for degradation. In CML (right panel), constitutively active tyrosine kinase BCR-ABL results in predominant pLASP-Y171 phosphorylation, impeded CRKL-LASP1 binding, and down-regulation/degradation of CXCR4 receptor. No LASP1 is detected in the expanded nucleus. After inhibition of BCR-ABL by TKI like nilotinib, CXCR4 is restored in the plasma membrane, LASP1-Y171 phosphorylation decreases, while pLASP1-S146 increases and allows binding to and stabilizing of the chemokine receptor for homing.

Automatic matches of the figure's words to Homo sapiens gene names (unchecked): CXCR4, MTOR, CRKL, CXCL12
